Caption: Transcript levels of five major structural genes in the cannabinoid biosynthetic pathway. For each gene, transcript levels at different times after treatment with hormones at a range of concentrations are displayed as a heatmap based on normalized Ct values. Each value for color scale was derived from 2−∆∆Ct/the largest 2−∆∆Ct and multiplying by 2.5 for range 0–2.5. Statistical significance by Duncan’s multiple range test (p < 0.05, n = 3) is listed in Supplementary Table S3. GABA, γ-aminobutyric acid; ABA, abscisic acid; SA, salicylic acid; OAC, encodes olivetolic acid cyclase; PT10, prenyltransferase 10; THCAS, tetrahydrocannabinolic acid synthase; CBDAS, cannabidiolic acid synthase; CBCAS, cannabichromenic acid synthase
Paper: Effect of Hormonal Treatments on Cannabinoid Content Levels in Female Hemp (Cannabis sativa L.) Inflorescences. Juyoung Kim, et al. Int J Mol Sci. 2025 Apr;26(7). PMC11989512, F1
Pathway figure: Transcript levels of five major structural genes in the cannabinoid biosynthetic pathway
